ANKS3
Organism: Homo sapiens

Complexes listed under this subunit:
1. ANKS3 x2 [PDB; PDB:4nj8]
2. ANKS6 x2, ANKS3 x2 [PDB, hu.MAP3; PDB:4nl9]